Reaction: H+ + NADPH + D-Ribose <-> NADP+ + Ribitol (SABIO-RK)

Candida intermedia: aldehyde reductase (EC 1.1.1.21). Source: Multiple forms of xylose reductase in Candida intermedia: comparison of their functional properties using quantitative structure-activity relationships, steady-state kinetic analysis, and pH studies (PMID 14690376).
  - NADPH + D-Ribose => NADP+ + Ribitol; rate law Michaelis-Menten; pH 7, 25 °C; kcat/Km(D-Ribose) 1.34e+05 M^-1 s^-1, kcat 12.2 s^-1, Km(D-Ribose) 9.1e-05 M, concentration(NADPH) 0.00022 M
Cryptococcus flavus: aldehyde reductase (EC 1.1.1.21).
  - H+ + NADPH + D-Ribose => NADP+ + Ribitol; rate law Michaelis-Menten; recombinant; pH 7, 25 °C; kcat/Km(D-Ribose) 5.6e+05 M^-1 s^-1, kcat 12.4 s^-1, concentration(NADPH) 0.00022 M, Km(D-Ribose) 2.2e-05 M
Gallus gallus: alcohol dehydrogenase (NADP+) (EC 1.1.1.2). Source: Isolation and characterization of multiforms of aldehyde reductase in chicken kidney (PMID 6343086).
  - NADPH + H+ + D-Ribose => NADP+ + Ribitol; tissue kidney; rate law Michaelis-Menten; pH 6, 25 °C; Km(D-Ribose) 0.111 M, concentration(D-Ribose) 0 to 0.1 M, Vmax 7.517e-05 mol s^-1 g^-1, concentration(NADPH) 8e-05 M
Mus musculus: With NAD(+) or NADP(+) as acceptor (EC 1.1.1). Source: Mouse liver dihydrodiol dehydrogenases. Identity of the predominant and a minor form with 17 beta-hydroxysteroid dehydrogenase and aldehyde reductase (PMID 3276326).
  - H+ + NADPH + D-Ribose => Ribitol + NADP+; tissue liver; pH 6, 25 °C; concentration(NADPH) 8e-05 M, Vmax 3.767e-05 mol s^-1 g^-1, Km(D-Ribose) 0.1 M
Mus musculus: alcohol dehydrogenase (NADP+) (EC 1.1.1.2). Source: Resolution and partial characterization of two aldehyde reductases of mammalian liver (PMID 15991).
  - D-Ribose + NADPH => NADP+ + Ribitol; tissue liver; pH 6.4, 25 °C; Vmax 0.0005 katal l^-1, Km(D-Ribose) 0.333 M, concentration(NADPH) 7.5e-05 M
Oryctolagus cuniculus: aldehyde reductase (EC 1.1.1.21), AKR1B1 (P15122). Source: Effects of elevated glucose concentrations on the metabolism of the aortic wall (PMID 4640951).
  - H+ + NADPH + D-Ribose => NADP+ + Ribitol; tissue aorta; pH 6.2, 30 °C; concentration(NADPH) 0.0001 M, Km(D-Ribose) 0.02 M
Trichoderma reesei: With NAD(+) or NADP(+) as acceptor (EC 1.1.1), xyl1 (Q876L8). Source: The D-xylose reductase of Hypocrea jecorina is the major aldose reductase in pentose and D-galactose catabolism and necessary for beta-galactosidase and cellulase induction by lactose (PMID 17924946).
  - H+ + D-Ribose + NADPH => Ribitol + NADP+; rate law Michaelis-Menten; recombinant; pH 7, 30 °C; Km(D-Ribose) 0.024 ± 0.004 M, kcat 9.15 ± 0.45 s^-1, concentration(D-Ribose) 0.005 to 0.1 M, kcat/Km(D-Ribose) 386 ± 70 M^-1 s^-1, concentration(NADPH) 0.00015 M, Vmax 0.000125 ± 6e-06 katal g^-1
  - Ribitol + NADP+ => H+ + NADPH + D-Ribose; rate law Michaelis-Menten; recombinant; pH 8.6, 30 °C; Km(Ribitol) 0.098 ± 0.009 M, Vmax 9e-06 ± 1e-06 katal g^-1, kcat/Km(Ribitol) 7 ± 1 M^-1 s^-1, concentration(NADP+) 0.00015 M, kcat 0.66 ± 0.02 s^-1, concentration(Ribitol) 0.005 to 0.1 M
Trichoderma reesei: glycerol dehydrogenase (NADP+) (EC 1.1.1.72), gld1 (Q0GYU5). Source: Enzymes for the NADPH-dependent reduction of dihydroxyacetone and D-glyceraldehyde and L-glyceraldehyde in the mould Hypocrea jecorina (PMID 16930134).
  - H+ + D-Ribose + NADPH => NADP+ + Ribitol; recombinant; pH 7, 30 °C; Vmax 0.00016 mol s^-1 g^-1, Vmax/Km(D-Ribose) 4.8e+04 M^-1 s^-1, Km(D-Ribose) 0.122 M, concentration(NADPH) 0.0004 M, kcat 5.8 s^-1